Relations of Homo sapiens KCNA3 in HumanCyc, through Pathway Commons
Pathway Commons derived these pairs by rule from the database's reactions. Any PMIDs belong to those reactions, and may not test the pair.

KCNA3 catalyses a step that follows the step catalysed by SLC24A1.
KCNA3 catalyses a step that precedes the step catalysed by SLC24A1.
KCNA3 controls transport of the chemical potassium(1+) [PMID 9023774, 9230439, 9452476, 9831708, 10025409, 10219239 and 51 more].